LINC02328 (Homo sapiens): relations recorded in Comparative Toxicogenomics Database

LINC02328 is affected by S-(1,2-dichlorovinyl)-L-cysteine [PMID 35811015]; lipopolysaccharide [PMID 35811015].